MNXR163999: reaction in the MetaNetX namespace

Reaction: a reduced [NrfB protein] (MNXM1089862) [side 1] = an oxidized [NrfB protein] (MNXM1089866) [side 1] + e(-) (MNXM861) [side 2]
Not balanced or not checked. Transport between compartments.
Compounds:
- a reduced [NrfB protein] (MNXM1089862; metacycM:a-reduced-NrfB-protein), C34H32FeN4O4S2*2, charge -2, SMILES [*]SC(C)C1=C(C)C2=CC3=C(C(C)S[*])C(C)=C4C=C5C(C)=C(CCC(=O)[O-])C6=[N+]5[Fe-2]5(N7C(=CC1=[N+]25)C(C)=C(CCC(=O)[O-])C7=C6)N43
- an oxidized [NrfB protein] (MNXM1089866; metacycM:an-oxidized-NrfB-protein), C34H32FeN4O4S2*2, charge -1, SMILES [*]SC(C)C1=C(C)C2=CC3=C(C(C)S[*])C(C)=C4C=C5C(C)=C(CCC(=O)[O-])C6=[N+]5[Fe-]5(N7C(=CC1=[N+]25)C(C)=C(CCC(=O)[O-])C7=C6)N43
- e(-) (MNXM861; chebi:10545)

The same reaction in each source database:
- MetaCyc RXN-18603: an oxidized [NrfB protein] [outside] + E- [inside] => a reduced [NrfB protein] [outside]
